Gusb (RGD:2772)
GO-CAM causal activity model. Organism: Rattus norvegicus.
Gene products: Gusb

Activities:
1. activity of Gusb [direct assay: PMID 7354065]
   is causally upstream of or within, positive effect (+) hyaluronan catabolic process [direct assay: PMID 7354065]
2. beta-glucuronidase activity, enabled by Gusb [direct assay: PMID 7354065]